Candidate Homo sapiens genes, from OCR of the figure and alias matching: ASCL4, LPCAT3, SLC7A11, GPX4

Caption: Reversal of radioresistance by targeting ferroptosis. Radioresistance remains a major factor in radiotherapy failure. Radiation therapy can lead to the production of massive ROS and upregulate the expression of ACSL4, promote lipid peroxidation and eventually cause ferroptosis. However, radiotherapy also induced an adaptive response in tumor cells. The expression of ferroptosis suppressors, including SLC7A11 and GPX4, was also significantly upregulated, which promoted cancer cell survival and radioresistance after radiotherapy. FINs that inhibit SLC7A11 or GPX4 can enhance the sensitivity of radioresistant cancer cells to IR-induced ferroptosis and reverse radioresistance. miR-7-5p controls radioresistance via ROS generation that leads to ferroptosis. Knockdown of miR-7-5p increased ROS and reversed radioresistance.
Paper: Targeting Ferroptosis Pathway to Combat Therapy Resistance and Metastasis of Cancer. Xuan Liu, et al. Front Pharmacol. 2022;13:909821. PMC9280276, F3
Pathway figure: Targeting Ferroptosis Pathway to Combat Therapy Resistance and Metastasis of Cancer
